Relations of Homo sapiens 5-formamido-1-(5-phospho-D-ribosyl)imidazole-4-carboxamide(2-) in Recon X, through Pathway Commons
Pathway Commons derived these pairs by rule from the database's reactions. Any PMIDs belong to those reactions, and may not test the pair.

5-formamido-1-(5-phospho-D-ribosyl)imidazole-4-carboxamide(2-) is produced from 10-formyltetrahydrofolate(2-) [PMID 8567683, 9378707, 11096114, 11948179, 14966129, 18388293]; 5-amino-1-(5-phospho-D-ribosyl)imidazole-4-carboxamide(2-) [PMID 8567683, 9378707, 11096114, 11948179, 14966129, 18388293]; IMP(2-) [PMID 9378707, 11948179, 14966129].
5-formamido-1-(5-phospho-D-ribosyl)imidazole-4-carboxamide(2-) is used to produce 10-formyltetrahydrofolate(2-) [PMID 9378707, 11948179, 14966129]; 5-amino-1-(5-phospho-D-ribosyl)imidazole-4-carboxamide(2-) [PMID 9378707, 11948179, 14966129]; IMP(2-) [PMID 8567683, 9378707, 11096114, 11948179, 14966129, 18388293].
5-formamido-1-(5-phospho-D-ribosyl)imidazole-4-carboxamide(2-) reacts with (6S)-5,6,7,8-tetrahydrofolate(2-) [PMID 9378707, 11948179, 14966129].